A compound

[Properties]
Formula: C15H18O5
Exact mass: 278.1154
Mol weight: 278.30

[Classification]
Phytochemical compounds > Terpenoids > Sesquiterpenoids (C15) > Guaianolide

The compound described above: Canin
KEGG compound C09354

[Cross-references]
CAS: 24959-84-0
PubChem: 11545
ChEBI: 3356
KNApSAcK: C00000238
J-GLOBAL: J18.696A
